Organism: Staphylococcus aureus (strain MSSA476)

Sub-pathway: 7,8-dihydroneopterin triphosphate from GTP
Step 1 of 1: GTP cyclohydrolase FolE2, gene folE2 (SAS0524), UniProt Q6GBS1, EC 3.5.4.16
  GTP + H2O = 7,8-dihydroneopterin 3'-triphosphate + formate + H(+) [RHEA:17473]
  Function: Converts GTP to 7,8-dihydroneopterin triphosphate.
  Evidence for the pathway: by sequence model

Pathway: 7,8-dihydroneopterin triphosphate biosynthesis (cofactor biosynthesis) in Staphylococcus aureus (strain MSSA476).
